Curated chemical-gene interactions, Comparative Toxicogenomics Database
Organism: Mus musculus

The compound results in decreased expression of protein alternative form:
- Prnp (PMID 11994310)

Compound: Congo Red (MeSH D003224)
